Pathway: protoporphyrin-IX biosynthesis
Organism: Gillisella ampelina (strain ATCC BAA-846 / DSM 112012 / S4) (Agrobacterium vitis)

Class: Porphyrin-containing compound metabolism

Sub-pathway: protoporphyrinogen-IX from coproporphyrinogen-III (O2 route)
Step 1 of 1: Oxygen-dependent coproporphyrinogen-III oxidase, gene hemF (Avi_3221), UniProt B9JZ61, EC 1.3.3.3
  coproporphyrinogen III + O2 + 2 H(+) = protoporphyrinogen IX + 2 CO2 + 2 H2O [RHEA:18257]
  Cofactors: a divalent metal cation
  Location: Cytoplasm
  Function: Involved in the heme biosynthesis. Catalyzes the aerobic oxidative decarboxylation of propionate groups of rings A and B of coproporphyrinogen-III to yield the vinyl groups in protoporphyrinogen-IX.
  Evidence for the pathway: by sequence model
